BioModels MODEL2302150001: Mechanotransduction Map (part 1 of 2)

PAthway representing mechanotransduction

Compartments: default (size 1); plasma membrane (size 1); extracellular region (size 1); cytosol (size 1); nucleus (size 1)

Species
- s18 [cytosol]: complex; initial 0
- s30 [cytosol]: complex; initial 0
- s48 [nucleus]: complex; initial 0
- c [plasma membrane]: symbol s65; complex; initial 0
- s36 [nucleus]: complex; initial 0
- s156 [cytosol]: complex; initial 0
- s152 [cytosol]: complex; initial 0
- s273 [cytosol]: complex; initial 0
- s257 [cytosol]: complex; initial 0
- s244 [cytosol]: complex; initial 0
- s220 [cytosol]: complex; initial 0
- s254 [cytosol]: complex; initial 0
- s215 [cytosol]: complex; initial 0
- s260 [cytosol]: complex; initial 0
- s270 [cytosol]: complex; initial 0
- s263 [cytosol]: complex; initial 0
- s276 [cytosol]: complex; initial 0
- s297 [cytosol]: complex; initial 0
- s284 [cytosol]: complex; initial 0
- s292 [extracellular region]: complex; initial 0
- s287 [cytosol]: complex; initial 0
- s313 [cytosol]: complex; initial 0
- s300 [cytosol]: complex; initial 0
- s318 [cytosol]: complex; initial 0
- s337 [plasma membrane]: complex; initial 0
- s329 [plasma membrane]: complex; initial 0
- s333 [cytosol]: complex; initial 0
- s349 [cytosol]: complex; initial 0
- s345 [cytosol]: complex; initial 0
- s363 [cytosol]: complex; initial 0
- s379 [cytosol]: complex; initial 0
- s375 [plasma membrane]: complex; initial 0
- s386 [cytosol]: complex; initial 0
- CDH1 [nucleus]: symbol s83; gene; initial 0
- TWIST1 [nucleus]: symbol s85; gene; initial 0
- IL1B [nucleus]: symbol s123; gene; initial 0
- TNF [nucleus]: symbol s141; gene; initial 0
- CCND1 [nucleus]: symbol s193; gene; initial 0
- cIAPs [nucleus]: symbol s204; gene; initial 0
- CXCL2 [nucleus]: symbol s214; gene; initial 0
-  XIAP [nucleus]: symbol s4; gene; initial 0
- ICAM1 [nucleus]: symbol s35; gene; initial 0
- TNFSF13B [nucleus]: symbol s33; gene; initial 0
- CXCL12 [nucleus]: symbol s27; gene; initial 0
- CCL21 [nucleus]: symbol s26; gene; initial 0
- CCL19 [nucleus]: symbol s25; gene; initial 0
- CCL13  [nucleus]: symbol s24; gene; initial 0
- PLAU [nucleus]: symbol s23; gene; initial 0
- VCAM1 [nucleus]: symbol s22; gene; initial 0
- CCL4 [nucleus]: symbol s21; gene; initial 0
- PTGS2 [nucleus]: symbol s14; gene; initial 0
- NFKBIA [nucleus]: symbol s13; gene; initial 0
- TNFAIP3 [nucleus]: symbol s12; gene; initial 0
-  IL8 [nucleus]: symbol s11; gene; initial 0
- NFKB2 [nucleus]: symbol s10; gene; initial 0
- BCL2A1 [nucleus]: symbol s9; gene; initial 0
- TRAF1 [nucleus]: symbol s8; gene; initial 0
- GADD45B [nucleus]: symbol s7; gene; initial 0
- BCL2 [nucleus]: symbol s6; gene; initial 0
- BCL2L1 [nucleus]: symbol s5; gene; initial 0
- CFLAR [nucleus]: symbol s2; gene; initial 0
- c-IAP1/2 [nucleus]: symbol s1; gene; initial 0
- Ca2+ [cytosol]: symbol s423; ion; initial 0
- Ca2+ [extracellular region]: symbol s425; ion; initial 0
- TWIST1 [nucleus]: symbol s89; protein; initial 0
-  NFKB1 [nucleus]: symbol s15; protein; initial 0
- NFKBIA [cytosol]: symbol s17; protein; initial 0
- ACTG1 [cytosol]: symbol s28; protein; initial 0
- SRF [nucleus]: symbol s34; protein; initial 0
- F-actin [cytosol]: symbol s41; protein; initial 0
- YAP1 [nucleus]: symbol s43; protein; initial 0
- YAP1 (phosphorylated) [cytosol]: symbol s44; protein; initial 0
- MAL [cytosol]: symbol s29; protein; initial 0
- TAZ [nucleus]: symbol s45; protein; initial 0
- P2RY2 [plasma membrane]: symbol s58; protein; initial 0
- NFKB1 [cytosol]: symbol s16; protein; initial 0
- beta(1D)integrin [cytosol]: symbol s117; protein; initial 0
- beta(1A)integrin [cytosol]: symbol s118; protein; initial 0
- MAPK [cytosol]: symbol s121; protein; initial 0
- MAPK (phosphorylated) [cytosol]: symbol s122; protein; initial 0
- ROCK1 [cytosol]: symbol s61; protein; initial 0
- MYL2 [cytosol]: symbol s66; protein; initial 0
- MYL2 (phosphorylated) [cytosol]: symbol s68; protein; initial 0
- ACTB [cytosol]: symbol s69; protein; initial 0
- MAPK8 [cytosol]: symbol s70; protein; initial 0
- DIAPH1 [cytosol]: symbol s71; protein; initial 0
- PIKFYVE [cytosol]: symbol s73; protein; initial 0
- VCL [cytosol]: symbol s74; protein; initial 0
- LIMK1 (phosphorylated) [cytosol]: symbol s87; protein; initial 0
- LIMK1 [cytosol]: symbol s79; protein; initial 0
- CFL1 [cytosol]: symbol s142; protein; initial 0
- CFL1 (phosphorylated) [cytosol]: symbol s143; protein; initial 0
- PI4P5K [cytosol]: symbol s146; protein; initial 0
- GSN [cytosol]: symbol s147; protein; initial 0
- PFN [cytosol]: symbol s148; protein; initial 0
- WASF2 [cytosol]: symbol s150; protein; initial 0
- ARPC5 [cytosol]: symbol s151; protein; initial 0
- SLC9A1 [cytosol]: symbol s159; protein; initial 0
- RDX [cytosol]: symbol s160; protein; initial 0
- ACTN1 [cytosol]: symbol s161; protein; initial 0
- PPP1CA [cytosol]: symbol s162; protein; initial 0
- MYLK [cytosol]: symbol s163; protein; initial 0
- ARHGEF6 [cytosol]: symbol s164; protein; initial 0
- GIT1 [cytosol]: symbol s165; protein; initial 0
- PXN [cytosol]: symbol s166; protein; initial 0
- ARHGEF12 [cytosol]: symbol s167; protein; initial 0
- CDC42 [cytosol]: symbol s168; protein; initial 0
- WASL [cytosol]: symbol s169; protein; initial 0
- DIAPH3 [cytosol]: symbol s170; protein; initial 0
- ENAH [cytosol]: symbol s171; protein; initial 0
- IQGAP [cytosol]: symbol s172; protein; initial 0
- SRC [cytosol]: symbol s174; protein; initial 0
- SRC (phosphorylated) [cytosol]: symbol s175; protein; initial 0
- ARHGAP1 [cytosol]: symbol s176; protein; initial 0
- ARHGAP1 (phosphorylated) [cytosol]: symbol s177; protein; initial 0
- CAPN2 [cytosol]: symbol s178; protein; initial 0
- TLN1 [cytosol]: symbol s179; protein; initial 0
-  PXN [cytosol]: symbol s181; protein; initial 0
-  PXN (phosphorylated) [cytosol]: symbol s182; protein; initial 0
- PIK3CA [cytosol]: symbol s183; protein; initial 0
- VAV1 [cytosol]: symbol s185; protein; initial 0
- ILK [cytosol]: symbol s186; protein; initial 0
- PDK1 [cytosol]: symbol s187; protein; initial 0
- AKT1 [cytosol]: symbol s188; protein; initial 0
- GSK3B [cytosol]: symbol s189; protein; initial 0
- JUN [cytosol]: symbol s195; protein; initial 0
- BCAR1 [cytosol]: symbol s196; protein; initial 0
- CRK [cytosol]: symbol s197; protein; initial 0
- RAPGEF1 [cytosol]: symbol s198; protein; initial 0
- RAP1A [cytosol]: symbol s199; protein; initial 0
- BRAF [cytosol]: symbol s200; protein; initial 0
- MAP2K1 [cytosol]: symbol s201; protein; initial 0
- ERK1/2 [cytosol]: symbol s202; protein; initial 0
- ELK1 [cytosol]: symbol s203; protein; initial 0
- DOCK1 [cytosol]: symbol s206; protein; initial 0
- Shc [cytosol]: symbol s207; protein; initial 0
- GRB2 [cytosol]: symbol s208; protein; initial 0
- Sos [cytosol]: symbol s209; protein; initial 0
- HRAS [cytosol]: symbol s210; protein; initial 0
- RAF1 [cytosol]: symbol s211; protein; initial 0
- BAD [cytosol]: symbol s212; protein; initial 0
- BCL2 [cytosol]: symbol s213; protein; initial 0
- CHUK [cytosol]: symbol s50; protein; initial 0
- CHUK (phosphorylated) [cytosol]: symbol s54; protein; initial 0
- ADCY1 [cytosol]: symbol s237; protein; initial 0
- PHKG [cytosol]: symbol s236; protein; initial 0
- PDE1 [cytosol]: symbol s238; protein; initial 0
- PICALM [cytosol]: symbol s232; protein; initial 0
- IP3 3K [cytosol]: symbol s234; protein; initial 0
- PTK2B [cytosol]: symbol s233; protein; initial 0
- TNC [cytosol]: symbol s231; protein; initial 0
- TNF [extracellular region]: symbol s218; protein; initial 0
- IL1B [cytosol]: symbol s242; protein; initial 0
- IL1R1 [cytosol]: symbol s249; protein; initial 0
- TNFRSF1A [plasma membrane]: symbol s250; protein; initial 0
- CD14 [plasma membrane]: symbol s252; protein; initial 0
- TLR4 [plasma membrane]: symbol s253; protein; initial 0
- CD40LG [extracellular region]: symbol s266; protein; initial 0
- CD40 [plasma membrane]: symbol s267; protein; initial 0
- TRAF6 [cytosol]: symbol s268; protein; initial 0
- MAP3K14 [cytosol]: symbol s281; protein; initial 0
- TNFSF11 [extracellular region]: symbol s282; protein; initial 0
- TNFRSF11A [plasma membrane]: symbol s283; protein; initial 0
- TNFSF14 [extracellular region]: symbol s295; protein; initial 0
- LTBR [plasma membrane]: symbol s296; protein; initial 0
- TNFSF13B [extracellular region]: symbol s305; protein; initial 0
- TNFRSF13C [plasma membrane]: symbol s306; protein; initial 0
- BTK [cytosol]: symbol s323; protein; initial 0
- DDX58 [plasma membrane]: symbol s326; protein; initial 0
- TRAF2/6 [cytosol]: symbol s327; protein; initial 0
- LAT [cytosol]: symbol s341; protein; initial 0
- PLCG1 [cytosol]: symbol s342; protein; initial 0
- PLCG2 [cytosol]: symbol s343; protein; initial 0
- PRKCB [cytosol]: symbol s344; protein; initial 0
- F2 [extracellular region]: symbol s353; protein; initial 0
- GNA12 [cytosol]: symbol s355; protein; initial 0
- EGF [extracellular region]: symbol s356; protein; initial 0
- F2R [plasma membrane]: symbol s357; protein; initial 0
- EGFR [plasma membrane]: symbol s358; protein; initial 0
- FN1 [extracellular region]: symbol s359; protein; initial 0
- ITGAL [plasma membrane]: symbol s360; protein; initial 0
- ARHGAP35 [cytosol]: symbol s361; protein; initial 0
- ARHGAP35 (phosphorylated) [cytosol]: symbol s362; protein; initial 0
-  DOCK1 [cytosol]: symbol s367; protein; initial 0
- BDKRB1 [plasma membrane]: symbol s368; protein; initial 0
- GNG12 [cytosol]: symbol s369; protein; initial 0
- FGD1/3 [cytosol]: symbol s370; protein; initial 0
- APC [cytosol]: symbol s373; protein; initial 0
- ARHGEF4 [cytosol]: symbol s374; protein; initial 0
- VWF [extracellular region]: symbol s378; protein; initial 0
- PTEN [cytosol]: symbol s384; protein; initial 0
- CAV1 [plasma membrane]: symbol s385; protein; initial 0
- FYN [cytosol]: symbol s391; protein; initial 0
- cation ion channel [plasma membrane]: symbol s37; protein; initial 0
- hemichannel [plasma membrane]: symbol s56; protein; initial 0
- GNB1 [plasma membrane]: symbol s59; protein; initial 0
- PLC [plasma membrane]: symbol s60; protein; initial 0
- PKC [cytosol]: symbol s426; protein; initial 0
- PTK2 [cytosol]: symbol s427; protein; initial 0
- CTNNB1 [cytosol]: symbol s428; protein; initial 0
- RAC1 [cytosol]: symbol s429; protein; initial 0
- RHOA [cytosol]: symbol s430; protein; initial 0
- PAK1 [cytosol]: symbol s431; protein; initial 0
- BAIAP2 [cytosol]: symbol s432; protein; initial 0
- CTNNB1 [nucleus]: symbol s434; protein; initial 0
-   CDH1 [nucleus]: symbol s84; rna; initial 0
- TWIST1 [nucleus]: symbol s86; rna; initial 0
- CCND1 [nucleus]: symbol s194; rna; initial 0
- cIAPs [nucleus]: symbol s205; rna; initial 0
- GDP [plasma membrane]: symbol s67; simple molecule; initial 0
- GTP [plasma membrane]: symbol s72; simple molecule; initial 0
- PIP2 [cytosol]: symbol s413; simple molecule; initial 0
- DAG [cytosol]: symbol s412; simple molecule; initial 0
- PIP3 [cytosol]: symbol s184; simple molecule; initial 0
- Acetylcholine [extracellular region]: symbol s372; simple molecule; initial 0
- ATP [cytosol]: symbol s57; simple molecule; initial 0
- PIP2 [plasma membrane]: symbol s75; simple molecule; initial 0
- DAG [plasma membrane]: symbol s77; simple molecule; initial 0
- ATP [extracellular region]: symbol s78; simple molecule; initial 0
- IP3 [cytosol]: symbol s424; simple molecule; initial 0
- force [extracellular region]: symbol s3; unknown; initial 0. concluding cyclic stretch, shear forces,pressure, extra cellular matrix stiffness, hypotonic stress, etc. The meaning of the color: blue(maybe you call it purple):from literature green: from KEGG yellow: from tissue red: from blood Heavy blue:component of actomyosine
- MHC/Antigen [extracellular region]: symbol s435; unknown; initial 0
- Antigen [extracellular region]: symbol s436; unknown; initial 0
- Virus [extracellular region]: symbol s437; unknown; initial 0
- LPS(G-) [extracellular region]: symbol s438; unknown; initial 0
- PTK2 (phosphorylated) [cytosol]: symbol s511; protein; initial 0
- ACTA2 [cytosol]: symbol s512; protein; initial 0
- s513 [cytosol]: complex; initial 0
- s516 [cytosol]: complex; initial 0
- MYH2 [cytosol]: symbol s519; protein; initial 0
- s520 [cytosol]: complex; initial 0
- ACTN2 [cytosol]: symbol s524; protein; initial 0
- TGFB [extracellular region]: symbol s525; protein; initial 0
- s526 [plasma membrane]: complex; initial 0

Reactions
1. re1: cation ion channel [plasma membrane] => cation ion channel [plasma membrane] (active)
   stimulator: force [extracellular region]
   1.“Transcription factor regulation by mechanical stress” 2.“Early responses to mechanical load in tendon: Role for calcium signaling, gap junctions and intercellular communication”
2. re2 (transport): Ca2+ [extracellular region] => Ca2+ [cytosol]
   catalyst: cation ion channel [plasma membrane]
3. re3 (dissociation): s18 [cytosol] => NFKB1 [cytosol] + NFKBIA [cytosol]
   trigger (required activator)s: CHUK (phosphorylated) [cytosol], s349 [cytosol]
   In both endothelial and bone cells “Transcription factor regulation by mechanical stress” Wikipedia; “Activation of NF-κBby ﬂuid shear stress, but not TNF-α, requires focal adhesion kinase in osteoblasts”
4. re4 (transport): NFKB1 [cytosol] =>  NFKB1 [nucleus] (active)
   modulator: PTK2 (phosphorylated) [cytosol]
   “Transcription factor regulation by mechanical stress”
5. re5 (dissociation): s30 [cytosol] => ACTG1 [cytosol] + MAL [cytosol]
   inhibitor: ACTG1 [cytosol]
   “Transcription factor regulation by mechanical stress”
6. re6 (heterodimer association): MAL [cytosol] + SRF [nucleus] => s36 [nucleus] (active)
   “Transcription factor regulation by mechanical stress”
7. re7: ACTG1 [cytosol] => F-actin [cytosol]
   stimulator: force [extracellular region]
   “Transcription factor regulation by mechanical stress” it was discovered that in the nucleus, the interaction of MAL with G-actin inhibits MAL binding to SRF (Vartiainen et al., 2007). Fac- tors that drive F-actin polymerization decrease the pool of G-actin,and thereby increase MAL availability and the likelihood that it will activate SRF.
8. re8: F-actin [cytosol] => ACTG1 [cytosol]
   “Transcription factor regulation by mechanical stress”
9. re9: YAP1 [nucleus] (active) => YAP1 (phosphorylated) [cytosol]
10. re10: YAP1 (phosphorylated) [cytosol] => YAP1 [nucleus] (active)
   modulator: force [extracellular region]
   “Transcription factor regulation by mechanical stress”
11. re11 (heterodimer association): TAZ [nucleus] + YAP1 [nucleus] (active) => s48 [nucleus]
   “Transcription factor regulation by mechanical stress”
12. re12: PTK2 [cytosol] => PTK2 (phosphorylated) [cytosol] (active)
   stimulator: force [extracellular region]
   modulator: beta(1D)integrin [cytosol]
   possible catalyst: RHOA [cytosol]
   catalysts: SRC (phosphorylated) [cytosol], s379 [cytosol]
   1.“Focal Adhesion Kinase Regulation of Mechanotransduction and its Impact on Endothelial Cell Functions” 2.“Stimulus interval, rate and direction differentially regulate phosphorylation for mechanotransduction in neonatal cardiac myocytes”
13. re13: hemichannel [plasma membrane] => hemichannel [plasma membrane] (active)
   stimulator: force [extracellular region]
   “Early responses to mechanical load in tendon: Role for calcium signaling, gap junctions and intercellular communication”
14. re14 (transport): ATP [cytosol] => ATP [extracellular region]
   catalyst: hemichannel [plasma membrane]
   “Early responses to mechanical load in tendon: Role for calcium signaling, gap junctions and intercellular communication”
15. re15 (heterodimer association): P2RY2 [plasma membrane] + ATP [extracellular region] => c [plasma membrane]
   “Early responses to mechanical load in tendon: Role for calcium signaling, gap junctions and intercellular communication”
16. re16: GNB1 [plasma membrane] => GNB1 [plasma membrane] (active)
   trigger (required activator): c [plasma membrane]
   “Early responses to mechanical load in tendon: Role for calcium signaling, gap junctions and intercellular communication”
17. re17 (dissociation): PIP2 [plasma membrane] => IP3 [cytosol] + DAG [plasma membrane]
   catalyst: PLC [plasma membrane]
   “Early responses to mechanical load in tendon: Role for calcium signaling, gap junctions and intercellular communication”
18. re18 (transcription): CDH1 [nucleus] =>   CDH1 [nucleus]
   inhibitor: TWIST1 [nucleus] (protein)
   “Twist is a transcriptional repressor of E-cadherin gene expression in breast cancer”
19. re19 (transcription): TWIST1 [nucleus] (gene) => TWIST1 [nucleus] (RNA)
   trigger (required activator)s:  NFKB1 [nucleus], CTNNB1 [nucleus]
   inhibitor: TWIST1 [nucleus] (protein)
   1.“Twist Regulates Cytokine Gene Expression through a Negative Feedback Loop that Represses NFκB Activity” 2.“Mechanical Induction of Twist in the Drosophila Foregut/Stomodeal Primordium drosophila
20. re20 (translation): TWIST1 [nucleus] (RNA) => TWIST1 [nucleus] (protein)
21. re21: PLC [plasma membrane] => PLC [plasma membrane] (active)
   trigger (required activator): GNB1 [plasma membrane]
   “Early responses to mechanical load in tendon: Role for calcium signaling, gap junctions and intercellular communication”
22. re22 (transport): CTNNB1 [cytosol] => CTNNB1 [nucleus] (active)
   stimulator: force [extracellular region]
   “Transcription factor regulation by mechanical stress” drosophila
23. re23: beta(1A)integrin [cytosol] => beta(1D)integrin [cytosol]
   stimulator: force [extracellular region]
   1.“Effect of cyclic stretch on β(1D)integrin expression and activation of FAK and RhoA” 2.This step actually means that “the switch of expression of β1D-integrin from β(1A)integrin is induced on stretch”
24. re24: RHOA [cytosol] => RHOA [cytosol] (active)
   modulator: beta(1D)integrin [cytosol]
   catalyst: s526 [plasma membrane]
   1“Effect of cyclic stretch on β(1D)integrin expression and activation of FAK and RhoA” 2.This paper says that “Our data suggest that RhoA activity is at least partially mediated by β(1D)integrin” KEGG TGF-beta signaling pathway - Homo sapiens (human)
25. re25: MAPK [cytosol] => MAPK (phosphorylated) [cytosol] (active)
   stimulator: force [extracellular region]
   1.“From mechanotransduction to extracellular matrix gene expression in fibroblasts” 2.“Mechanical Stressing of Integrin Receptors Induces Enhanced Tyrosine Phosphorylation of Cytoskeletally Anchored Proteins”